RHEA:61296: 5-deoxy-alpha-D-ribose 1-phosphate = 5-deoxy-D-ribulose 1-phosphate

Participants:
- 5-deoxy-alpha-D-ribose 1-phosphate [5-deoxy-α-D-ribose 1-phosphate(2−)]: CHEBI:58749; formula C5H9O7P, charge -2; SMILES C[C@H]1O[C@H](OP(=O)([O-])[O-])[C@H](O)[C@@H]1O
- 5-deoxy-D-ribulose 1-phosphate [5-deoxy-D-ribulose 1-phosphate(2−)]: CHEBI:144504; formula C5H9O7P, charge -2; SMILES C[C@@H](O)[C@@H](O)C(=O)COP(=O)([O-])[O-]
Reaction SMILES (left to right): C[C@H]1O[C@H](OP(=O)([O-])[O-])[C@H](O)[C@@H]1O>>C[C@@H](O)[C@@H](O)C(=O)COP(=O)([O-])[O-]
Status: approved, chemically balanced.
Cross-references: MetaCyc RXN-21315

Enzymes curated in Swiss-Prot (19 proteins, 19 organisms):
- Bacillus thuringiensis serovar kurstaki (strain ATCC 35866 / NRRL B-4488 / HD73): drdI, 5-deoxyribose 1-phosphate isomerase (P0DTQ1; physiological direction left-to-right; experimental; PMID:30082730)
- Escherichia coli O45:K1 (strain S88 / ExPEC): mtnA, Methylthioribose-1-phosphate isomerase (B7MMH6; physiological direction left-to-right; experimental; PMID:31950558)
- Rhodospirillum rubrum (strain ATCC 11170 / ATH 1.1.1 / DSM 467 / LMG 4362 / NCIMB 8255 / S1): mtnA, Methylthioribose-1-phosphate isomerase (Q2RXI0; physiological direction left-to-right; experimental; PMID:23042035, PMID:31950558)
- Bacillus anthracis: drdI, 5-deoxyribose 1-phosphate isomerase (Q81ZC2; physiological direction left-to-right; by sequence model)
- Bacillus cereus (strain ATCC 14579 / DSM 31 / CCUG 7414 / JCM 2152 / NBRC 15305 / NCIMB 9373 / NCTC 2599 / NRRL B-3711): drdI, 5-deoxyribose 1-phosphate isomerase (Q81IK7; physiological direction left-to-right; by sequence model)
- Bacillus cereus (strain ZK / E33L): drdI, 5-deoxyribose 1-phosphate isomerase (Q63GN3; physiological direction left-to-right; by sequence model)
- Bacillus mycoides (strain KBAB4) (Bacillus weihenstephanensis): drdI, 5-deoxyribose 1-phosphate isomerase (A9VRK3; physiological direction left-to-right; by sequence model)
- Bacillus thuringiensis (strain Al Hakam): drdI, 5-deoxyribose 1-phosphate isomerase (A0R946; physiological direction left-to-right; by sequence model)
- Bacillus thuringiensis subsp. konkukian (strain 97-27): drdI, 5-deoxyribose 1-phosphate isomerase (Q6HP54; physiological direction left-to-right; by sequence model)
- Clostridium botulinum (strain 657 / Type Ba4): drdI, 5-deoxyribose 1-phosphate isomerase (C3KTV5; physiological direction left-to-right; by sequence model)
- Clostridium botulinum (strain ATCC 19397 / Type A): drdI, 5-deoxyribose 1-phosphate isomerase (A7FTE6; physiological direction left-to-right; by sequence model)
- Clostridium botulinum (strain Hall / ATCC 3502 / NCTC 13319 / Type A): drdI, 5-deoxyribose 1-phosphate isomerase (A5I1A6; physiological direction left-to-right; by sequence model)
- Clostridium botulinum (strain Kyoto / Type A2): drdI, 5-deoxyribose 1-phosphate isomerase (C1FKZ3; physiological direction left-to-right; by sequence model)
- Clostridium botulinum (strain Langeland / NCTC 10281 / Type F): drdI, 5-deoxyribose 1-phosphate isomerase (A7GCV8; physiological direction left-to-right; by sequence model)
- Clostridium botulinum (strain Loch Maree / Type A3): drdI, 5-deoxyribose 1-phosphate isomerase (B1KZY3; physiological direction left-to-right; by sequence model)
- Clostridium botulinum (strain Okra / Type B1): drdI, 5-deoxyribose 1-phosphate isomerase (B1IJF0; physiological direction left-to-right; by sequence model)
- Lachnoclostridium phytofermentans (strain ATCC 700394 / DSM 18823 / ISDg) (Clostridium phytofermentans): drdI, 5-deoxyribose 1-phosphate isomerase (A9KIE9; physiological direction left-to-right; by sequence model)
- Moorella thermoacetica (strain ATCC 39073 / JCM 9320): drdI, 5-deoxyribose 1-phosphate isomerase (Q2RKL8; physiological direction left-to-right; by sequence model)
- Petrotoga mobilis (strain DSM 10674 / SJ95): drdI, 5-deoxyribose 1-phosphate isomerase (A9BJF6; physiological direction left-to-right; by sequence model)

Literature: PMID:31950558, PMID:30082730, PMID:38441472
